Possible Homo sapiens genes, matched automatically to the figure's text: TH, PC, CAV1, APC, RHOA, RAC1

Caption: A hypothetical model of PAR-1 and PAR-2 activation by coagulation proteases when either EPCR or an unknown FX/FXa receptor is occupied by natural ligands. In the absence of protein C/APC or FX/FXa, EPCR is associated with caveolin-1 (Cav-1) within the lipid rafts of endothelial cells (left panel in the box). In this case, thrombin appears to signal via Gq and/or G12/13, thereby enhancing cellular permeability through the activation of RhoA and eliciting proinflammatory responses through the activation of NF-κB (). The occupancy of either EPCR by protein C (PC) or FX receptor by its ligand results in dissociation of EPCR from caveolin-1 (right panel). This process appears to be linked with the coupling of PAR-1 to Gi/o. In this case, the activation of PAR-1 by thrombin increases the barrier integrity of endothelial cells by activating Rac1 GTPase and eliciting an anti-inflammatory response through the inhibition of NF-κB (). A similar protective effect is mediated when FXa binds to its receptor on endothelial cells. In this case, not only the activation of PAR-1 by thrombin is protective, but FXa also elicits a protective response directly through the activation of PAR-2, thereby activating Rac1 GTPase and inhibiting the NF-κB pathway. See text for more details.
Paper: Factor X/Xa Elicits Protective Signaling Responses in Endothelial Cells Directly via PAR-2 and Indirectly via Endothelial Protein C Receptor-dependent Recruitment of PAR-1. Jong-Sup Bae, et al. J Biol Chem. 2010 Nov 5;285(45):34803-34812. PMC2966096, F7
Pathway figure: A hypothetical model of PAR-1 and PAR-2 activation by coagulation proteases when either EPCR or an unknown FX/FXa receptor is occupied by natural ligands
